# hsa-miR-92a-2*
Organism: Homo sapiens
Identifier: MIMAT0004508

Regulation collected from pathway and interaction resources:
1. E2F1 (Transcription factor E2F1) regulates transcription of hsa-miR-92a-2* [TransmiR; PMID 19034270]
2. ESR1 (Estrogen receptor) induces transcription of hsa-miR-92a-2* [TransmiR; PMID 19706389]
3. MAX (Protein max) induces transcription of hsa-miR-92a-2* [TransmiR; PMID 20080637]
4. MITF (Microphthalmia-associated transcription factor) regulates transcription of hsa-miR-92a-2* [TransmiR; PMID 19056895]
5. MYCN (N-myc proto-oncogene protein) induces transcription of hsa-miR-92a-2* [TransmiR; PMID 20080637]
6. RUNX1 (Runt-related transcription factor 1) represses transcription of hsa-miR-92a-2* [TransmiR; PMID 17589498]